Melengestrol Acetate
Xenopus laevis, Comparative Toxicogenomics Database, MeSH D008552

Interactions in context:
- Melengestrol Acetate inhibits the reaction [[6-fluorotestosterone co-treated with Norgestrel] binds to and results in increased activity of AR.L protein] (PMID 33049310)
- Melengestrol Acetate binds to and results in decreased activity of ESR2.L protein (PMID 33049310)
